Structural perspective on targeting the RTK/Ras/MAP kinase pathway in cancer
A structural perspective on targeting the RTK/Ras/MAP kinase pathway in cancer. David E. Heppner, et al. Protein Sci. 2021 Aug;30(8):1535-1553. PMC8284588, F1

The RTK/Ras/MAP kinase signaling cascade. Activation of the epidermal growth factor receptor (EGFR) and other RTKs on the cell surface promotes recruitment of guanine‐nucleotide exchange factors that induce loading of RAS with GTP. GTP‐bound RAS recruits RAF‐family kinases to the membrane (there are three Raf isoforms, ARAF, BRAF, and CRAF/RAF‐1), where they are activated by dimerization. Once activated, they phosphorylate their only known substrates, MEK1 and MEK2. Active, phosphorylated MEK1/2 in turn phosphorylates ERK1 and ERK2, which have multiple targets for phosphorylation, including other kinases and transcription factors that control gene expression. Somatic mutations in each of the nodes in this pathway can lead to cancer; oncogenic activation of EGFR, K‐Ras, and BRAF is common, while activating mutations in MEK1/2 and ERK1/2 are relatively rare. The SHP2 tyrosine phosphatase (not illustrated) is also an important contributor to this pathway
